diphenylamine degradation

Organisms with evidence: Burkholderia sp. JS667
Source: MetaCyc

Identifier: PWY-6532
Pathway class: Aromatic Compound Degradation
Expected taxonomic range: Bacteria

Steps:
1. diphenylamine + oxygen + NADH + H+ => aniline + catechol + NAD+ (RXN-11506)
   enzyme: diphenylamine dioxygenase [Burkholderia sp. JS667], encoded by dpaAd (C3UVB8) + dpaAc (C3UVB9) + dpaAa (C3UVB6); cofactors: a Rieske [2Fe-2S] iron-sulfur cluster

Genes (3): dpaAd, dpaAc, dpaAa
